Organism: Borreliella burgdorferi (strain ATCC 35210 / DSM 4680 / CIP 102532 / B31) (Borrelia burgdorferi)

Member: Lipoprotein signal peptidase, gene lspA (BB_0469), UniProt O51425, EC 3.4.23.36
  Release of signal peptides from bacterial membrane prolipoproteins. Hydrolyzes -Xaa-Yaa-Zaa-|-(S,diacylglyceryl)Cys-, in which Xaa is hydrophobic (preferably Leu), and Yaa (Ala or Ser) and Zaa (Gly or Ala) have small, neutral side chains.
  Location: Cell inner membrane; Multi-pass membrane protein
  Function: This protein specifically catalyzes the removal of signal peptides from prolipoproteins.
  Evidence for the pathway: by sequence model

Pathway: lipoprotein biosynthesis (signal peptide cleavage) (protein modification) in Borreliella burgdorferi (strain ATCC 35210 / DSM 4680 / CIP 102532 / B31) (Borrelia burgdorferi).
